# Fnr regulon

Organism: Oceanobacillus iheyensis HTE831
Source: RegPrecise 3
Regulator type: Transcription factor
Regulation mode: activator
Size: 1 genes in 1 operons
Method: comparative genomics reconstruction; positions are relative to the first gene's start codon

Regulated operons:
- OB3279. Site: TGTGAAATATTTCACA at -66 (score 6). Genes: OB3279: L-lactate dehydrogenase (EC 1.1.1.27).

Biological process: Anaerobic metabolism
Effector: Oxygen
Regulator family: CRP
Regulog: Fnr - Bacillales
